Reaction: H(+) (MNXM1) [side 1] + ADP (MNXM40333) [side 1] + Sm (D18:1/16:0), Sphingomyelin (MNXM744890) [side 2] + phosphate (MNXM9) [side 1] = ATP (MNXM3) [side 1] + Sm (D18:1/16:0), Sphingomyelin (MNXM744890) [side 1] + H2O (WATER) [side 1]
Mass and charge balanced. Transport between compartments.
Compounds:
- H(+) (MNXM1; mnx:PROTON), H, charge 1, SMILES [H+]
- ADP (MNXM40333; chebi:456216), C10H12N5O10P2, charge -3, SMILES NC1=NC=NC2=C1N=CN2[C@@H]1O[C@H](COP(=O)([O-])OP(=O)([O-])[O-])[C@@H](O)[C@H]1O
- Sm (D18:1/16:0), Sphingomyelin (MNXM744890; biggM:sphmyln18116_hs), C39H80N2O6P, charge 1, SMILES CCCCCCCCCCCCC/C=C/C(O)C(COP(=O)(O)OCC[N+](C)(C)C)NC(=O)CCCCCCCCCCCCCCC
- phosphate (MNXM9; chebi:43474), HO4P, charge -2, SMILES [H]OP(=O)([O-])[O-]
- ATP (MNXM3; chebi:30616), C10H12N5O13P3, charge -4, SMILES NC1=NC=NC2=C1N=CN2[C@@H]1O[C@H](COP(=O)([O-])OP(=O)([O-])OP(=O)([O-])[O-])[C@@H](O)[C@H]1O
- H2O (WATER; mnx:WATER), H2O, charge 0, SMILES [H]O[H]

The same reaction in each source database:
- BiGG: ADP C10H12N5O10P2 [cytosol] + H+ [cytosol] + Phosphate [cytosol] + Sm (D18:1/16:0), Sphingomyelin [extracellular] = ATP C10H12N5O13P3 [cytosol] + H2O H2O [cytosol] + Sm (D18:1/16:0), Sphingomyelin [cytosol]

Names: Transport of Sphingomyelin (D18:1/16:0), Active Transport

Source identifiers: BiGG SPHMYLN18116_hs_ATPt
MetaNetX MNXR162741
